Curated chemical-gene interactions, Comparative Toxicogenomics Database
Organism: Neogale vison

The compound results in increased expression of protein:
- PYY (PMID 37286030)

Effects on cell and tissue processes:
- the compound affects serotonin metabolic process, in Plasma (PMID 37286030)
- [the compound affects serotonin metabolic process] which results in increased abundance of Serotonin, in Plasma (PMID 37286030)

Compound: 15-acetyldeoxynivalenol (MeSH C046760)
